Organism: Mus musculus

Receptors in cell-cell communication lists:
1. [this ligand] (Leucine-rich repeat and fibronectin type-III domain-containing protein 3): listed by ConnectomeDB2025; PMID 18227064

Ligand: Lrfn3
Protein name: Leucine-rich repeat and fibronectin type-III domain-containing protein 3